Organism: Campylobacter lari (strain RM2100 / D67 / ATCC BAA-1060)

Sub-pathway: 5-aminolevulinate from L-glutamyl-tRNA(Glu)
Step 1 of 2: Glutamyl-tRNA reductase, gene hemA (Cla_0770), UniProt B9KGB2, EC 1.2.1.70
  (S)-4-amino-5-oxopentanoate + tRNA(Glu) + NADP(+) = L-glutamyl-tRNA(Glu) + NADPH + H(+) [RHEA:12344]
  Function: Catalyzes the NADPH-dependent reduction of glutamyl-tRNA(Glu) to glutamate 1-semialdehyde (GSA).
  Evidence for the pathway: by sequence model
Step 2 of 2: Glutamate-1-semialdehyde 2,1-aminomutase, gene hemL (Cla_0579), UniProt B9KFS8, EC 5.4.3.8
  (S)-4-amino-5-oxopentanoate = 5-aminolevulinate [RHEA:14265]
  Cofactors: pyridoxal 5'-phosphate
  Location: Cytoplasm
  Evidence for the pathway: by sequence model

Sub-pathway: coproporphyrinogen-III from 5-aminolevulinate
Step 2 of 4: Porphobilinogen deaminase, gene hemC (Cla_0767), UniProt B9KGA9, EC 2.5.1.61
  4 porphobilinogen + H2O = hydroxymethylbilane + 4 NH4(+) [RHEA:13185]
  Cofactors: dipyrromethane
  Evidence for the pathway: by sequence model
Step 4 of 4: Uroporphyrinogen decarboxylase, gene hemE (Cla_0529), UniProt B9KFM9, EC 4.1.1.37
  uroporphyrinogen III + 4 H(+) = coproporphyrinogen III + 4 CO2 [RHEA:19865]
  Location: Cytoplasm
  Function: Catalyzes the decarboxylation of four acetate groups of uroporphyrinogen-III to yield coproporphyrinogen-III.
  Evidence for the pathway: by sequence model

Pathway: protoporphyrin-IX biosynthesis (porphyrin-containing compound metabolism) in Campylobacter lari (strain RM2100 / D67 / ATCC BAA-1060).
